Enzyme: Transferred to 7.4.2.5
EC 3.6.3.43
Class: Hydrolases > Acting on acid anhydrides > Acting on acid anhydrides to catalyse transmembrane movement of substances

Comment
- Transferred entry: peptide-transporting ATPase. Now EC 7.4.2.5, peptide-transporting ATPase

History
- EC 3.6.3.43 created 2000, deleted 2018
